Exchange and demand reactions in an organism that the file does not name
Subsystem of OptFlux repository model iJK849, a genome-scale metabolic model of an organism that the file does not name. It holds 24 reactions.

Boundary reactions, thylakoid lumen, both ways: Light.
Boundary reactions, cytosol, both ways: H2O; O2; Phosphate; hco3; H+; CO2; mg2; oh; hno3; h2o2; ch; dms; tmsm.
Boundary reactions, cytosol, closed by default: glc; Urea CH4N2O; Ammonia.
Boundary reactions, compartment p, both ways: h2o2; cooh.
Boundary reactions, cytosol, leaves the system: glyct.
Boundary reactions, compartment x, both ways: H+; h2o2; O2; H2O.